Organism: Homo sapiens
Source: HPA subcellular, main location

Members (4):
ACTN1, SCN9A, TNFRSF25, TRIM71

Category: Actin filaments;Focal adhesion sites;Plasma membrane